PathWhiz transport with no transporter recorded (Bos taurus)

PA(18:2(9Z,12Z)/22:6(4Z,7Z,10Z,13Z,16Z,19Z)): Mitochondrial Outer Membrane => Mitochondrial Inner Membrane
PA(20:1(11Z)/18:2(9Z,12Z)): Mitochondrial Outer Membrane => Mitochondrial Inner Membrane
PA(20:2(11Z,14Z)/18:2(9Z,12Z)): Mitochondrial Outer Membrane => Mitochondrial Inner Membrane
PA(20:3(5Z,8Z,11Z)/18:2(9Z,12Z)): Mitochondrial Outer Membrane => Mitochondrial Inner Membrane
PA(20:3(5Z,8Z,11Z)/20:3(5Z,8Z,11Z)): Mitochondrial Outer Membrane => Mitochondrial Inner Membrane
PA(20:3(5Z,8Z,11Z)/20:3(8Z,11Z,14Z)): Mitochondrial Outer Membrane => Mitochondrial Inner Membrane
PA(20:3(8Z,11Z,14Z)/18:2(9Z,12Z)): Mitochondrial Outer Membrane => Mitochondrial Inner Membrane
PA(20:3(8Z,11Z,14Z)/20:3(5Z,8Z,11Z)): Mitochondrial Outer Membrane => Mitochondrial Inner Membrane
PA(20:3(8Z,11Z,14Z)/20:3(8Z,11Z,14Z)): Mitochondrial Outer Membrane => Mitochondrial Inner Membrane
PA(20:4(5Z,8Z,11Z,14Z)/16:0): Mitochondrial Outer Membrane => Mitochondrial Inner Membrane
PA(20:4(5Z,8Z,11Z,14Z)/16:1(9Z)): Mitochondrial Outer Membrane => Mitochondrial Inner Membrane
PA(20:4(5Z,8Z,11Z,14Z)/18:0): Mitochondrial Outer Membrane => Mitochondrial Inner Membrane
PA(20:4(5Z,8Z,11Z,14Z)/18:1(11Z)): Mitochondrial Outer Membrane => Mitochondrial Inner Membrane
PA(20:4(5Z,8Z,11Z,14Z)/18:1(9Z)): Mitochondrial Outer Membrane => Mitochondrial Inner Membrane
PA(20:4(5Z,8Z,11Z,14Z)/18:2(9Z,12Z)): Mitochondrial Outer Membrane => Mitochondrial Inner Membrane
PA(20:4(5Z,8Z,11Z,14Z)/20:1(11Z)): Mitochondrial Outer Membrane => Mitochondrial Inner Membrane
PA(20:4(5Z,8Z,11Z,14Z)/20:2(11Z,14Z)): Mitochondrial Outer Membrane => Mitochondrial Inner Membrane
PA(20:4(5Z,8Z,11Z,14Z)/20:3(5Z,8Z,11Z)): Mitochondrial Outer Membrane => Mitochondrial Inner Membrane
PA(20:4(5Z,8Z,11Z,14Z)/20:3(8Z,11Z,14Z)): Mitochondrial Outer Membrane => Mitochondrial Inner Membrane
PA(20:4(5Z,8Z,11Z,14Z)/20:4(5Z,8Z,11Z,14Z)): Mitochondrial Outer Membrane => Mitochondrial Inner Membrane
PA(20:4(5Z,8Z,11Z,14Z)/20:4(8Z,11Z,14Z,17Z)): Mitochondrial Outer Membrane => Mitochondrial Inner Membrane
PA(20:4(5Z,8Z,11Z,14Z)/22:5(4Z,7Z,10Z,13Z,16Z)): Mitochondrial Outer Membrane => Mitochondrial Inner Membrane
PA(20:4(5Z,8Z,11Z,14Z)/22:5(7Z,10Z,13Z,16Z,19Z)): Mitochondrial Outer Membrane => Mitochondrial Inner Membrane
PA(20:4(5Z,8Z,11Z,14Z)/22:6(4Z,7Z,10Z,13Z,16Z,19Z)): Mitochondrial Outer Membrane => Mitochondrial Inner Membrane
PA(20:4(8Z,11Z,14Z,17Z)/18:2(9Z,12Z)): Mitochondrial Outer Membrane => Mitochondrial Inner Membrane
PA(20:4(8Z,11Z,14Z,17Z)/20:1(11Z)): Mitochondrial Outer Membrane => Mitochondrial Inner Membrane
PA(20:4(8Z,11Z,14Z,17Z)/20:2(11Z,14Z)): Mitochondrial Outer Membrane => Mitochondrial Inner Membrane
PA(20:4(8Z,11Z,14Z,17Z)/20:3(5Z,8Z,11Z)): Mitochondrial Outer Membrane => Mitochondrial Inner Membrane
PA(20:4(8Z,11Z,14Z,17Z)/20:3(8Z,11Z,14Z)): Mitochondrial Outer Membrane => Mitochondrial Inner Membrane
PA(20:4(8Z,11Z,14Z,17Z)/20:4(5Z,8Z,11Z,14Z)): Mitochondrial Outer Membrane => Mitochondrial Inner Membrane
PA(20:4(8Z,11Z,14Z,17Z)/20:4(8Z,11Z,14Z,17Z)): Mitochondrial Outer Membrane => Mitochondrial Inner Membrane
PA(22:5(4Z,7Z,10Z,13Z,16Z)/16:0): Mitochondrial Outer Membrane => Mitochondrial Inner Membrane
PA(22:5(4Z,7Z,10Z,13Z,16Z)/16:1(9Z)): Mitochondrial Outer Membrane => Mitochondrial Inner Membrane
PA(22:5(4Z,7Z,10Z,13Z,16Z)/18:0): Mitochondrial Outer Membrane => Mitochondrial Inner Membrane
PA(22:5(4Z,7Z,10Z,13Z,16Z)/18:1(11Z)): Mitochondrial Outer Membrane => Mitochondrial Inner Membrane
PA(22:5(4Z,7Z,10Z,13Z,16Z)/18:1(9Z)): Mitochondrial Outer Membrane => Mitochondrial Inner Membrane
PA(22:5(4Z,7Z,10Z,13Z,16Z)/18:2(9Z,12Z)): Mitochondrial Outer Membrane => Mitochondrial Inner Membrane
PA(22:5(4Z,7Z,10Z,13Z,16Z)/20:4(5Z,8Z,11Z,14Z)): Mitochondrial Outer Membrane => Mitochondrial Inner Membrane
PA(22:5(4Z,7Z,10Z,13Z,16Z)/22:5(4Z,7Z,10Z,13Z,16Z)): Mitochondrial Outer Membrane => Mitochondrial Inner Membrane
PA(22:5(4Z,7Z,10Z,13Z,16Z)/22:5(7Z,10Z,13Z,16Z,19Z)): Mitochondrial Outer Membrane => Mitochondrial Inner Membrane
PA(22:5(4Z,7Z,10Z,13Z,16Z)/22:6(4Z,7Z,10Z,13Z,16Z,19Z)): Mitochondrial Outer Membrane => Mitochondrial Inner Membrane
PA(22:5(7Z,10Z,13Z,16Z,19Z)/16:0): Mitochondrial Outer Membrane => Mitochondrial Inner Membrane
PA(22:5(7Z,10Z,13Z,16Z,19Z)/16:1(9Z)): Mitochondrial Outer Membrane => Mitochondrial Inner Membrane
PA(22:5(7Z,10Z,13Z,16Z,19Z)/18:0): Mitochondrial Outer Membrane => Mitochondrial Inner Membrane
PA(22:5(7Z,10Z,13Z,16Z,19Z)/18:1(11Z)): Mitochondrial Outer Membrane => Mitochondrial Inner Membrane
PA(22:5(7Z,10Z,13Z,16Z,19Z)/18:1(9Z)): Mitochondrial Outer Membrane => Mitochondrial Inner Membrane
PA(22:5(7Z,10Z,13Z,16Z,19Z)/18:2(9Z,12Z)): Mitochondrial Outer Membrane => Mitochondrial Inner Membrane
PA(22:5(7Z,10Z,13Z,16Z,19Z)/20:4(5Z,8Z,11Z,14Z)): Mitochondrial Outer Membrane => Mitochondrial Inner Membrane
PA(22:5(7Z,10Z,13Z,16Z,19Z)/22:5(4Z,7Z,10Z,13Z,16Z)): Mitochondrial Outer Membrane => Mitochondrial Inner Membrane
PA(22:5(7Z,10Z,13Z,16Z,19Z)/22:5(7Z,10Z,13Z,16Z,19Z)): Mitochondrial Outer Membrane => Mitochondrial Inner Membrane
PA(22:5(7Z,10Z,13Z,16Z,19Z)/22:6(4Z,7Z,10Z,13Z,16Z,19Z)): Mitochondrial Outer Membrane => Mitochondrial Inner Membrane
PA(22:6(4Z,7Z,10Z,13Z,16Z,19Z)/16:0): Mitochondrial Outer Membrane => Mitochondrial Inner Membrane
PA(22:6(4Z,7Z,10Z,13Z,16Z,19Z)/16:1(9Z)): Mitochondrial Outer Membrane => Mitochondrial Inner Membrane
PA(22:6(4Z,7Z,10Z,13Z,16Z,19Z)/18:0): Mitochondrial Outer Membrane => Mitochondrial Inner Membrane
PA(22:6(4Z,7Z,10Z,13Z,16Z,19Z)/18:1(11Z)): Mitochondrial Outer Membrane => Mitochondrial Inner Membrane
PA(22:6(4Z,7Z,10Z,13Z,16Z,19Z)/18:1(9Z)): Mitochondrial Outer Membrane => Mitochondrial Inner Membrane
PA(22:6(4Z,7Z,10Z,13Z,16Z,19Z)/18:2(9Z,12Z)): Mitochondrial Outer Membrane => Mitochondrial Inner Membrane
PA(22:6(4Z,7Z,10Z,13Z,16Z,19Z)/20:2(11Z,14Z)): Mitochondrial Outer Membrane => Mitochondrial Inner Membrane
PA(22:6(4Z,7Z,10Z,13Z,16Z,19Z)/20:3(5Z,8Z,11Z)): Mitochondrial Outer Membrane => Mitochondrial Inner Membrane
PA(22:6(4Z,7Z,10Z,13Z,16Z,19Z)/20:3(8Z,11Z,14Z)): Mitochondrial Outer Membrane => Mitochondrial Inner Membrane
PA(22:6(4Z,7Z,10Z,13Z,16Z,19Z)/20:4(5Z,8Z,11Z,14Z)): Mitochondrial Outer Membrane => Mitochondrial Inner Membrane
PA(22:6(4Z,7Z,10Z,13Z,16Z,19Z)/20:4(8Z,11Z,14Z,17Z)): Mitochondrial Outer Membrane => Mitochondrial Inner Membrane
PA(22:6(4Z,7Z,10Z,13Z,16Z,19Z)/22:5(4Z,7Z,10Z,13Z,16Z)): Mitochondrial Outer Membrane => Mitochondrial Inner Membrane
PA(22:6(4Z,7Z,10Z,13Z,16Z,19Z)/22:5(7Z,10Z,13Z,16Z,19Z)): Mitochondrial Outer Membrane => Mitochondrial Inner Membrane
PA(22:6(4Z,7Z,10Z,13Z,16Z,19Z)/22:6(4Z,7Z,10Z,13Z,16Z,19Z)): Mitochondrial Outer Membrane => Mitochondrial Inner Membrane
PE(14:0/14:0): Mitochondrial Inner Membrane => Mitochondrial membrane
PE(14:0/14:0): Endoplasmic Reticulum Membrane => Mitochondrial membrane
PC(14:0/14:0): Endoplasmic Reticulum Membrane <=> Mitochondrial membrane
PE(14:0/14:1(9Z)): Mitochondrial Inner Membrane => Mitochondrial membrane
PE(14:0/14:1(9Z)): Endoplasmic Reticulum Membrane => Mitochondrial membrane
PC(14:0/14:1(9Z)): Endoplasmic Reticulum Membrane <=> Mitochondrial membrane
PE(14:0/15:0): Mitochondrial Inner Membrane => Mitochondrial membrane
PE(14:0/15:0): Endoplasmic Reticulum Membrane => Mitochondrial membrane
PC(14:0/15:0): Endoplasmic Reticulum Membrane <=> Mitochondrial membrane
PE(14:0/16:0): Mitochondrial Inner Membrane => Mitochondrial membrane
PE(14:0/16:0): Endoplasmic Reticulum Membrane => Mitochondrial membrane
PC(14:0/16:0): Endoplasmic Reticulum Membrane <=> Mitochondrial membrane
PE(14:0/16:1(9Z)): Mitochondrial Inner Membrane => Mitochondrial membrane
PE(14:0/16:1(9Z)): Endoplasmic Reticulum Membrane => Mitochondrial membrane
PC(14:0/16:1(9Z)): Endoplasmic Reticulum Membrane <=> Mitochondrial membrane
PE(14:0/18:0): Mitochondrial Inner Membrane => Mitochondrial membrane
PE(14:0/18:0): Endoplasmic Reticulum Membrane => Mitochondrial membrane
PC(14:0/18:0): Endoplasmic Reticulum Membrane <=> Mitochondrial membrane
PE(14:0/18:1(11Z)): Mitochondrial Inner Membrane => Mitochondrial membrane
PE(14:0/18:1(11Z)): Endoplasmic Reticulum Membrane => Mitochondrial membrane
PC(14:0/18:1(11Z)): Endoplasmic Reticulum Membrane <=> Mitochondrial membrane
PE(14:0/18:1(9Z)): Mitochondrial Inner Membrane => Mitochondrial membrane
PE(14:0/18:1(9Z)): Endoplasmic Reticulum Membrane => Mitochondrial membrane
PC(14:0/18:1(9Z)): Endoplasmic Reticulum Membrane <=> Mitochondrial membrane
PE(14:0/18:2(9Z,12Z)): Mitochondrial Inner Membrane => Mitochondrial membrane
PE(14:0/18:2(9Z,12Z)): Endoplasmic Reticulum Membrane => Mitochondrial membrane
PC(14:0/18:2(9Z,12Z)): Endoplasmic Reticulum Membrane <=> Mitochondrial membrane
PE(14:0/18:3(6Z,9Z,12Z)): Mitochondrial Inner Membrane => Mitochondrial membrane